The Tetrafluoroiodobenzyl-decorated Monopeptide Scaffold (TFIB-MS-AT) Family (TC 1.D.217)

Transporter Classification Database family. Class 1: Channels/Pores; subclass 1.D: Non-Ribosomally Synthesized Channels.

The Tetrafluoroiodobenzyl-decorated Monopeptide Scaffold (TFIB-MS-AT) Family Ren et al. 2018 synthesised a monopeptide scaffold decorated with a tetrafluoroiodobenzyl group. These compounds had been shown to form 1D columnar stacks, and the authors envisioned this structure to self-assemble in a lipid bilayer providing a stabilizing path for anions through the polarized iodide atoms. The authors prepared a library of 15 compounds derived from five amino acids (alanine, phenylalanine, valine, leucine and isoleucine) and three alkyl chains of different lengths (8, 10 and 12 carbon atoms). A channel mechanism was characterised for 61L8 by single-channel current traces for chloride transport, recorded in a planar lipid bilayer at various voltages, and the activities of the compounds were quantified in model vesicles using the HPTS assay. The most active derivatives were 61A10, 61L8 and 61L10, with EC50 concentrations of 2.37, 0.39 and 0.93 μM, respectively. The calculated Hill coefficient was found to be above 3, supporting the need of cooperative action of several monomers to induce the transport activity. Derivative 61A10 was assayed in human breast cancer cells BT-474, and a concentration-dependent reduction of cell viability was observed with a calculated IC50 of 20 μM. This result represents an example of the usefulness of halogen bonds to produce biologically active anion carriers (Davis et al. 2020).